corexit 9500
Sebastes schlegelii, Comparative Toxicogenomics Database, MeSH C470995

Interactions in context:
- [Petroleum co-treated with corexit 9500] results in decreased activity of ACHE protein (PMID 19410657)
- [Petroleum co-treated with corexit 9500] results in increased activity of CYP1A protein (PMID 19410657)
- [Petroleum co-treated with corexit 9500] results in increased expression of CYP1A mRNA (PMID 19410657)
- [Petroleum co-treated with corexit 9500] results in increased expression of CYP1A protein (PMID 19410657)
